Ovalbumin (part 4 of 10)
Mus musculus, Comparative Toxicogenomics Database, MeSH D010047

- [Ovalbumin co-treated with alpha-galactosylceramide] results in decreased secretion of IL13 protein (PMID 30803854)
- [Ovalbumin co-treated with Aluminum Hydroxide] results in increased expression of IL13 protein (PMID 35481609, 36029577)
- [Ovalbumin co-treated with aluminum sulfate] results in increased secretion of IL13 protein (PMID 38754639)
- [Ovalbumin co-treated with Benzo(a)pyrene] results in increased secretion of IL13 protein (PMID 37267060)
- [Ovalbumin co-treated with bisphenol A] results in increased expression of and results in increased secretion of IL13 protein (PMID 29737898)
- [Ovalbumin co-treated with butylbenzyl phthalate] results in increased expression of IL13 protein (PMID 28392331)
- [Ovalbumin co-treated with Dust] results in increased expression of IL13 protein (PMID 26882889)
- [Ovalbumin co-treated with Ozone] results in increased expression of IL13 protein (PMID 34760922)
- [Ovalbumin co-treated with Particulate Matter] results in increased expression of IL13 mRNA (PMID 35335934)
- Ovalbumin results in increased expression of and results in increased secretion of IL13 protein (PMID 29737898)
- [Ovalbumin results in increased susceptibility to butylbenzyl phthalate] which results in increased expression of IL13 protein (PMID 28392331)
- [Ozone co-treated with Ovalbumin] results in increased expression of IL13 mRNA (PMID 29499403)
- Ozone inhibits the reaction [Ovalbumin results in increased expression of IL13 protein] (PMID 29499403)
- Ozone promotes the reaction [Ovalbumin results in increased expression of IL13 protein] (PMID 29284473, 34146326)
- [Particulate Matter co-treated with Ovalbumin] results in increased expression of IL13 protein (PMID 28415675)
- Particulate Matter promotes the reaction [Ovalbumin results in increased expression of IL13 protein] (PMID 32725971)
- PH 163 inhibits the reaction [Ovalbumin results in increased expression of IL13 mRNA] (PMID 12794006)
- Polymyxin B inhibits the reaction [[Ovalbumin co-treated with Dust] results in increased expression of IL13 protein] (PMID 26882889)
- saikosaponin D inhibits the reaction [Ovalbumin results in increased expression of IL13 protein] (PMID 31669322)
- SB 239063 inhibits the reaction [Ovalbumin results in increased expression of IL13 protein] (PMID 25287866)
- SB 239063 inhibits the reaction [Ozone promotes the reaction [Ovalbumin results in increased expression of IL13 protein]] (PMID 29284473)
- STAT1 protein affects the reaction [[Nanotubes, Carbon co-treated with Ovalbumin] results in increased expression of IL13 protein] (PMID 25807359)
- STAT1 protein affects the reaction [Ovalbumin results in increased expression of IL13 protein] (PMID 25807359)
- syringin inhibits the reaction [Ovalbumin results in increased expression of IL13 protein] (PMID 33146439)
- thieno(2,3-c)isoquinolin-5-one inhibits the reaction [Ovalbumin results in increased expression of IL13 protein] (PMID 18261157)
- TLR2 gene mutant form promotes the reaction [[Ovalbumin co-treated with Dust] results in increased expression of IL13 protein] (PMID 26882889)
- TLR2 protein affects the reaction [[Ovalbumin co-treated with aluminum sulfate] results in increased secretion of IL13 protein] (PMID 38754639)
- TLR2 protein affects the reaction [U 0126 inhibits the reaction [[Ovalbumin co-treated with aluminum sulfate] results in increased secretion of IL13 protein]] (PMID 38754639)
- TLR4 gene mutant form promotes the reaction [[Ovalbumin co-treated with Dust] results in increased expression of IL13 protein] (PMID 26882889)
- U 0126 inhibits the reaction [[Ovalbumin co-treated with aluminum sulfate] results in increased secretion of IL13 protein] (PMID 38754639)
- verlukast inhibits the reaction [Ovalbumin results in increased expression of IL13 mRNA] (PMID 12794006)
- wogonin inhibits the reaction [Ovalbumin results in increased expression of IL13 protein] (PMID 37004399)
- yupingfeng inhibits the reaction [Ovalbumin results in increased expression of IL13 mRNA] (PMID 37004399)
- yupingfeng inhibits the reaction [Ovalbumin results in increased expression of IL13 protein] (PMID 37004399)
- zileuton inhibits the reaction [Ovalbumin results in increased expression of IL13 mRNA] (PMID 12794006)
- [Antigens, Bacterial co-treated with Ovalbumin] results in increased expression of IL13RA1 mRNA (PMID 29067999)
- MYD88 gene mutant form affects the reaction [[Antigens, Bacterial co-treated with Ovalbumin] results in increased expression of IL13RA1 mRNA] (PMID 29067999)
- [Antigens, Bacterial co-treated with Ovalbumin] results in increased expression of IL15RA mRNA (PMID 29067999)
- MYD88 gene mutant form affects the reaction [[Antigens, Bacterial co-treated with Ovalbumin] results in increased expression of IL15RA mRNA] (PMID 29067999)
- [MYD88 gene mutant form affects the susceptibility to [Antigens, Bacterial co-treated with Ovalbumin]] which affects the expression of IL16 mRNA (PMID 29067999)
- alpha-Tocopherol inhibits the reaction [Ozone promotes the reaction [Ovalbumin results in increased expression of IL17A mRNA]] (PMID 29284473)
- Curcumin inhibits the reaction [[Ovalbumin co-treated with lipopolysaccharide, Escherichia coli O111 B4] results in increased expression of IL17A protein] (PMID 34998855)
- Dexamethasone inhibits the reaction [Ovalbumin results in increased expression of IL17A mRNA] (PMID 37004399)
- Dexamethasone inhibits the reaction [Ovalbumin results in increased expression of IL17A protein] (PMID 31669322, 37004399)
- hydroxysafflor yellow A inhibits the reaction [Ovalbumin results in increased expression of IL17A protein] (PMID 37195255)
- Melatonin inhibits the reaction [Ozone promotes the reaction [Ovalbumin results in increased expression of IL17A protein]] (PMID 34146326)
- [Ovalbumin co-treated with alpha-galactosylceramide] results in decreased secretion of IL17A protein (PMID 30803854)
- [Ovalbumin co-treated with Dust] results in increased expression of IL17A protein (PMID 26882889)
- [Ovalbumin co-treated with lipopolysaccharide, Escherichia coli O111 B4] results in increased expression of IL17A protein (PMID 34998855)
- [Ovalbumin co-treated with Ozone] results in increased expression of IL17A protein (PMID 34760922)
- Ozone promotes the reaction [Ovalbumin results in increased expression of IL17A mRNA] (PMID 25287866, 29284473)
- Ozone promotes the reaction [Ovalbumin results in increased expression of IL17A protein] (PMID 34146326, 34285515)
- [Particulate Matter co-treated with Ovalbumin] results in increased expression of IL17A protein (PMID 28415675)
- saikosaponin D inhibits the reaction [Ovalbumin results in increased expression of IL17A protein] (PMID 31669322)
- SB 239063 inhibits the reaction [Ozone promotes the reaction [Ovalbumin results in increased expression of IL17A mRNA]] (PMID 29284473)
- wogonin inhibits the reaction [Ovalbumin results in increased expression of IL17A protein] (PMID 37004399)
- yupingfeng inhibits the reaction [Ovalbumin results in increased expression of IL17A mRNA] (PMID 37004399)
- yupingfeng inhibits the reaction [Ovalbumin results in increased expression of IL17A protein] (PMID 37004399)
- [Antigens, Bacterial co-treated with Ovalbumin] results in increased expression of IL17RA mRNA (PMID 29067999)
- MYD88 gene mutant form affects the reaction [[Antigens, Bacterial co-treated with Ovalbumin] results in increased expression of IL17RA mRNA] (PMID 29067999)
- [MYD88 gene mutant form affects the susceptibility to [Antigens, Bacterial co-treated with Ovalbumin]] which affects the expression of IL17RE mRNA (PMID 29067999)
- [Antigens, Bacterial co-treated with Ovalbumin] results in decreased expression of IL18 mRNA (PMID 29067999)
- MYD88 gene mutant form affects the reaction [[Antigens, Bacterial co-treated with Ovalbumin] results in decreased expression of IL18 mRNA] (PMID 29067999)
- Ozone inhibits the reaction [Ovalbumin results in increased expression of IL18 protein] (PMID 29499403)
- Particulate Matter promotes the reaction [Ovalbumin results in increased expression of IL18 protein] (PMID 31836503)
- TLR2 protein affects the reaction [Ovalbumin results in increased expression of IL18 protein] (PMID 31836503)
- TLR2 protein affects the reaction [Particulate Matter promotes the reaction [Ovalbumin results in increased expression of IL18 protein]] (PMID 31836503)
- [MYD88 gene mutant form affects the susceptibility to [Antigens, Bacterial co-treated with Ovalbumin]] which affects the expression of IL18R1 mRNA (PMID 29067999)
- [Antigens, Bacterial co-treated with Ovalbumin] results in increased expression of IL18RAP mRNA (PMID 29067999)
- MYD88 gene mutant form affects the reaction [[Antigens, Bacterial co-treated with Ovalbumin] results in increased expression of IL18RAP mRNA] (PMID 29067999)
- [Antigens, Bacterial co-treated with Ovalbumin] results in increased expression of IL1A mRNA (PMID 29067999)
- [IL33 protein co-treated with Ovalbumin] results in increased expression of IL1A mRNA (PMID 29067999)
- MYD88 gene mutant form inhibits the reaction [[Antigens, Bacterial co-treated with Ovalbumin] results in increased expression of IL1A mRNA] (PMID 29067999)
- MYD88 gene mutant form inhibits the reaction [[IL33 protein co-treated with Ovalbumin] results in increased expression of IL1A mRNA] (PMID 29067999)
- [[Air Pollutants results in increased abundance of Particulate Matter] which co-treated with Ovalbumin] results in increased expression of IL1B mRNA (PMID 32846909)
- [Antigens, Bacterial co-treated with Ovalbumin] results in increased expression of IL1B mRNA (PMID 29067999)
- [asarum oil results in increased abundance of Oils, Volatile] inhibits the reaction [[Ovalbumin co-treated with Particulate Matter] results in increased expression of IL1B mRNA] (PMID 35335934)
- bufotalin inhibits the reaction [Ovalbumin results in increased secretion of IL1B protein] (PMID 36455750)
- Curcumin inhibits the reaction [[Ovalbumin co-treated with lipopolysaccharide, Escherichia coli O111 B4] results in increased expression of IL1B mRNA] (PMID 34998855)
- Curcumin inhibits the reaction [[Ovalbumin co-treated with lipopolysaccharide, Escherichia coli O111 B4] results in increased expression of IL1B protein] (PMID 34998855)
- [Dexamethasone co-treated with Curcumin] inhibits the reaction [[Ovalbumin co-treated with lipopolysaccharide, Escherichia coli O111 B4] results in increased expression of IL1B mRNA] (PMID 34998855)
- [Dexamethasone co-treated with Curcumin] inhibits the reaction [[Ovalbumin co-treated with lipopolysaccharide, Escherichia coli O111 B4] results in increased expression of IL1B protein] (PMID 34998855)
- Dexamethasone inhibits the reaction [[Ovalbumin co-treated with Particulate Matter] results in increased expression of IL1B mRNA] (PMID 35335934)
- hydroxysafflor yellow A inhibits the reaction [Ovalbumin results in increased expression of IL1B protein] (PMID 37195255)
- MYD88 gene mutant form affects the reaction [[Antigens, Bacterial co-treated with Ovalbumin] results in increased expression of IL1B mRNA] (PMID 29067999)
- [Nanotubes, Carbon co-treated with Ovalbumin] results in increased expression of IL1B protein (PMID 25807359)
- [Ovalbumin co-treated with Dust] results in increased expression of IL1B protein (PMID 26882889)
- [Ovalbumin co-treated with Formaldehyde] results in increased expression of and results in increased secretion of IL1B protein (PMID 23671638)
- [Ovalbumin co-treated with lipopolysaccharide, Escherichia coli O111 B4] results in increased expression of IL1B mRNA (PMID 34998855)
- [Ovalbumin co-treated with lipopolysaccharide, Escherichia coli O111 B4] results in increased expression of IL1B protein (PMID 34998855)
- [Ovalbumin co-treated with Particulate Matter] results in increased expression of IL1B mRNA (PMID 35335934)
- Ozone inhibits the reaction [Ovalbumin results in increased expression of IL1B mRNA] (PMID 29499403)
- Particulate Matter promotes the reaction [Ovalbumin results in increased expression of IL1B protein] (PMID 32725971)
- Polymyxin B inhibits the reaction [[Ovalbumin co-treated with Dust] results in increased expression of IL1B protein] (PMID 26882889)
- pseurotin d inhibits the reaction [Ovalbumin results in increased expression of IL1B protein] (PMID 36349590)
- [Silicon Dioxide co-treated with Ovalbumin] results in increased expression of IL1B mRNA (PMID 38380914)
- STAT1 protein affects the reaction [[Nanotubes, Carbon co-treated with Ovalbumin] results in increased expression of IL1B protein] (PMID 25807359)
- STAT1 protein affects the reaction [Ovalbumin results in increased expression of IL1B protein] (PMID 25807359)
- [Antigens, Bacterial co-treated with Ovalbumin] results in increased expression of IL1R1 mRNA (PMID 29067999)
- MYD88 gene mutant form affects the reaction [[Antigens, Bacterial co-treated with Ovalbumin] results in increased expression of IL1R1 mRNA] (PMID 29067999)
- [Antigens, Bacterial co-treated with Ovalbumin] results in increased expression of IL1R2 mRNA (PMID 29067999)
- MYD88 gene mutant form affects the reaction [[Antigens, Bacterial co-treated with Ovalbumin] results in increased expression of IL1R2 mRNA] (PMID 29067999)
- [Antigens, Bacterial co-treated with Ovalbumin] results in increased expression of IL1RAP mRNA (PMID 29067999)
- MYD88 gene mutant form affects the reaction [[Antigens, Bacterial co-treated with Ovalbumin] results in increased expression of IL1RAP mRNA] (PMID 29067999)
- [Dibutyl Phthalate co-treated with Ovalbumin] results in increased expression of IL1RL1 protein (PMID 38157815)
- [MYD88 gene mutant form affects the susceptibility to [Antigens, Bacterial co-treated with Ovalbumin]] which affects the expression of IL1RL1 mRNA (PMID 29067999)
- olcegepant inhibits the reaction [[Dibutyl Phthalate co-treated with Ovalbumin] results in increased expression of IL1RL1 protein] (PMID 38157815)
- [MYD88 gene mutant form affects the susceptibility to [Antigens, Bacterial co-treated with Ovalbumin]] which affects the expression of IL1RL2 mRNA (PMID 29067999)
- [Antigens, Bacterial co-treated with Ovalbumin] results in increased expression of IL1RN mRNA (PMID 29067999)
- MYD88 gene mutant form affects the reaction [[Antigens, Bacterial co-treated with Ovalbumin] results in increased expression of IL1RN mRNA] (PMID 29067999)
- hiiranlactone D inhibits the reaction [Ovalbumin results in increased expression of IL2 protein] (PMID 28344896)
- trans-phytol promotes the reaction [Ovalbumin results in increased expression of IL2 protein] (PMID 28344896)
- [Ovalbumin co-treated with Ozone] results in increased expression of IL21 protein (PMID 34760922)
- [MYD88 gene mutant form affects the susceptibility to [Antigens, Bacterial co-treated with Ovalbumin]] which affects the expression of IL21R mRNA (PMID 29067999)
- Adenosine Triphosphate promotes the reaction [Ovalbumin results in increased expression of IL22 protein] (PMID 29545090)
- benzyloxycarbonyltyrosyl-valyl-alanyl-aspartic acid fluoromethyl ketone inhibits the reaction [Ovalbumin results in increased expression of IL22 protein] (PMID 29545090)
- Glyburide inhibits the reaction [Ovalbumin results in increased expression of IL22 protein] (PMID 29545090)
- [MYD88 gene mutant form affects the susceptibility to [Antigens, Bacterial co-treated with Ovalbumin]] which affects the expression of IL22RA2 mRNA (PMID 29067999)
- [Antigens, Bacterial co-treated with Ovalbumin] results in increased expression of IL23A mRNA (PMID 29067999)
- MYD88 gene mutant form affects the reaction [[Antigens, Bacterial co-treated with Ovalbumin] results in increased expression of IL23A mRNA] (PMID 29067999)
- [MYD88 gene mutant form affects the susceptibility to [Antigens, Bacterial co-treated with Ovalbumin]] which results in decreased expression of IL23A mRNA (PMID 29067999)
- [Antigens, Bacterial co-treated with Ovalbumin] results in decreased expression of IL27RA mRNA (PMID 29067999)
- MYD88 gene mutant form affects the reaction [[Antigens, Bacterial co-treated with Ovalbumin] results in decreased expression of IL27RA mRNA] (PMID 29067999)
- [Antigens, Bacterial co-treated with Ovalbumin] results in increased expression of IL2RA mRNA (PMID 29067999)
- MYD88 gene mutant form affects the reaction [[Antigens, Bacterial co-treated with Ovalbumin] results in increased expression of IL2RA mRNA] (PMID 29067999)
- [Antigens, Bacterial co-treated with Ovalbumin] results in increased expression of IL2RB mRNA (PMID 29067999)
- MYD88 gene mutant form affects the reaction [[Antigens, Bacterial co-treated with Ovalbumin] results in increased expression of IL2RB mRNA] (PMID 29067999)
- [Antigens, Bacterial co-treated with Ovalbumin] results in increased expression of IL33 mRNA (PMID 29067999)
- [bisphenol A co-treated with Ovalbumin] results in increased expression of IL33 mRNA (PMID 31788436)
- bisphenol A promotes the reaction [Ovalbumin results in increased expression of and results in increased secretion of IL33 protein] (PMID 29737898)
- [bisphenol A results in increased susceptibility to Ovalbumin] which results in increased expression of IL33 protein (PMID 32012983)
- [Dibutyl Phthalate co-treated with Ovalbumin] results in increased expression of IL33 protein (PMID 38157815)
- MYD88 gene mutant form inhibits the reaction [[Antigens, Bacterial co-treated with Ovalbumin] results in increased expression of IL33 mRNA] (PMID 29067999)
- olcegepant inhibits the reaction [[Dibutyl Phthalate co-treated with Ovalbumin] results in increased expression of IL33 protein] (PMID 38157815)
- Ovalbumin results in increased expression of and results in increased secretion of IL33 protein (PMID 29737898)
- [[Air Pollutants results in increased abundance of Particulate Matter] which co-treated with Ovalbumin] results in increased expression of IL36A mRNA (PMID 32846909)
- 1-(4-(6-bromobenzo(1,3)dioxol-5-yl)-3a,4,5,9b-tetrahydro-3H-cyclopenta(c)quinolin-8-yl)ethanone inhibits the reaction [Ovalbumin results in increased expression of IL4 protein] (PMID 35533451)
- 2-(1,3-dimethyl-2,6-dioxo-1,2,3,6-tetrahydro-7H-purin-7-yl)-N-(4-isopropylphenyl)acetamide inhibits the reaction [[Ovalbumin co-treated with Formaldehyde] results in increased expression of and results in increased secretion of IL4 protein] (PMID 23671638)
- Adenosine Triphosphate promotes the reaction [Ovalbumin results in increased expression of IL4 protein] (PMID 29545090)
- [Aluminum Hydroxide co-treated with Ovalbumin] affects the expression of IL4 protein (PMID 36855022)
- Apigenin inhibits the reaction [Ovalbumin results in increased secretion of IL4 protein] (PMID 36350155)
- [asarum oil results in increased abundance of Oils, Volatile] inhibits the reaction [[Ovalbumin co-treated with Particulate Matter] results in increased expression of IL4 mRNA] (PMID 35335934)
- Azacitidine inhibits the reaction [[Ovalbumin co-treated with butylbenzyl phthalate] results in increased expression of IL4 protein] (PMID 28392331)
- Benzofurans analog inhibits the reaction [Ovalbumin results in increased secretion of IL4 protein] (PMID 30696844)
- benzyloxycarbonyltyrosyl-valyl-alanyl-aspartic acid fluoromethyl ketone inhibits the reaction [Ovalbumin results in increased expression of IL4 protein] (PMID 29545090)
- benzyloxycarbonyltyrosyl-valyl-alanyl-aspartic acid fluoromethyl ketone promotes the reaction [Glyburide inhibits the reaction [Ovalbumin results in increased expression of IL4 protein]] (PMID 29545090)
- [bisphenol A affects the susceptibility to Ovalbumin] which results in increased expression of IL4 protein (PMID 29737898)
- [bisphenol A co-treated with Ovalbumin] results in increased expression of IL4 mRNA (PMID 31788436)
- bisphenol A inhibits the reaction [1-(4-(6-bromobenzo(1,3)dioxol-5-yl)-3a,4,5,9b-tetrahydro-3H-cyclopenta(c)quinolin-8-yl)ethanone inhibits the reaction [Ovalbumin results in increased expression of IL4 protein]] (PMID 35533451)
- bisphenol A promotes the reaction [Ovalbumin results in increased expression of IL4 protein] (PMID 32964057, 35533451)
- [bisphenol A results in increased susceptibility to Ovalbumin] which results in increased expression of IL4 mRNA (PMID 32012983)
- cang er zi wan affects the reaction [[Aluminum Hydroxide co-treated with Ovalbumin] affects the expression of IL4 protein] (PMID 36855022)
- capsazepine inhibits the reaction [[Ovalbumin co-treated with Formaldehyde] results in increased expression of and results in increased secretion of IL4 protein] (PMID 23671638)
- caryophyllene oxide inhibits the reaction [Ovalbumin results in increased expression of IL4 protein] (PMID 28344896)
- Dexamethasone inhibits the reaction [[Ovalbumin co-treated with Aluminum Hydroxide] results in increased expression of IL4 protein] (PMID 35481609)
- Dexamethasone inhibits the reaction [[Ovalbumin co-treated with Particulate Matter] results in increased expression of IL4 mRNA] (PMID 35335934)
- Dexamethasone inhibits the reaction [Ovalbumin results in increased expression of IL4 protein] (PMID 31669322)
- Dexamethasone inhibits the reaction [Ovalbumin results in increased secretion of IL4 protein] (PMID 36350155)
- dioscin inhibits the reaction [[Ovalbumin co-treated with Aluminum Hydroxide] results in increased expression of IL4 protein] (PMID 35481609)
- Emodin inhibits the reaction [Ovalbumin results in increased secretion of IL4 protein] (PMID 22484343)
- ferric oxide inhibits the reaction [Ovalbumin results in increased expression of IL4 protein] (PMID 23147377)
- Glyburide inhibits the reaction [Ovalbumin results in increased expression of IL4 protein] (PMID 29545090)
- hydroxysafflor yellow A inhibits the reaction [Ovalbumin results in increased expression of IL4 protein] (PMID 37195255)
- lipoxin A4 inhibits the reaction [Ovalbumin results in increased expression of IL4 protein] (PMID 34537180)
- LTC4S promotes the reaction [Ovalbumin results in increased expression of IL4 protein] (PMID 21429049)
- Melatonin inhibits the reaction [Ozone promotes the reaction [Ovalbumin results in increased expression of IL4 protein]] (PMID 34146326)
- montelukast inhibits the reaction [Ovalbumin results in increased secretion of IL4 protein] (PMID 30696844)
- MYD88 gene mutant form inhibits the reaction [[Ovalbumin co-treated with Dust] results in increased expression of IL4 protein] (PMID 26882889)
- N-Acetylcysteinamide inhibits the reaction [Ovalbumin results in increased expression of IL4 protein] (PMID 18160846)
- nonylphenol promotes the reaction [[Ovalbumin co-treated with Aluminum Hydroxide] results in increased expression of IL4 protein] (PMID 36029577)
- Olopatadine Hydrochloride inhibits the reaction [Ovalbumin results in increased expression of IL4 mRNA] (PMID 31672514)
- Olopatadine Hydrochloride inhibits the reaction [Ovalbumin results in increased secretion of IL4 protein] (PMID 31672514)
- [Ovalbumin co-treated with alpha-galactosylceramide] results in decreased secretion of IL4 protein (PMID 30803854)
- [Ovalbumin co-treated with Aluminum Hydroxide] results in increased expression of IL4 protein (PMID 35481609, 36029577)
- [Ovalbumin co-treated with aluminum sulfate] results in increased secretion of IL4 protein (PMID 38754639)
- [Ovalbumin co-treated with Benzo(a)pyrene] results in increased secretion of IL4 protein (PMID 37267060)
- [Ovalbumin co-treated with bisphenol A] results in increased expression of and results in increased secretion of IL4 protein (PMID 29737898)
- [Ovalbumin co-treated with bisphenol A] results in increased secretion of IL4 protein (PMID 31788436)
- [Ovalbumin co-treated with butylbenzyl phthalate] results in increased expression of IL4 protein (PMID 28392331)
- [Ovalbumin co-treated with Dust] results in increased expression of IL4 protein (PMID 26882889)
- [Ovalbumin co-treated with Formaldehyde] results in increased expression of and results in increased secretion of IL4 protein (PMID 23671638)
- [Ovalbumin co-treated with Particulate Matter] results in increased expression of IL4 mRNA (PMID 35335934)
- Ozone inhibits the reaction [Ovalbumin results in increased expression of IL4 protein] (PMID 29499403)
- Ozone promotes the reaction [Ovalbumin results in increased expression of IL4 protein] (PMID 34146326)
- [Particulate Matter co-treated with Ovalbumin] results in increased expression of IL4 mRNA (PMID 30969813)
- [Particulate Matter co-treated with Ovalbumin] results in increased expression of IL4 protein (PMID 30969813)
- PH 163 inhibits the reaction [Ovalbumin results in increased expression of IL4 mRNA] (PMID 12794006)
- pseurotin d inhibits the reaction [Ovalbumin results in increased expression of IL4 protein] (PMID 36349590)
- Quercetin inhibits the reaction [Ovalbumin results in increased expression of IL4 mRNA] (PMID 31672514)
- Quercetin inhibits the reaction [Ovalbumin results in increased expression of IL4 protein] (PMID 31672514)
- Quercetin inhibits the reaction [Ovalbumin results in increased secretion of IL4 protein] (PMID 31672514)
- saikosaponin D inhibits the reaction [Ovalbumin results in increased expression of IL4 protein] (PMID 31669322)
- spathulenol inhibits the reaction [Ovalbumin results in increased expression of IL4 protein] (PMID 28344896)
- syringin inhibits the reaction [Ovalbumin results in increased expression of IL4 protein] (PMID 33146439)
- thieno(2,3-c)isoquinolin-5-one inhibits the reaction [Ovalbumin results in increased expression of IL4 protein] (PMID 18261157)
- TLR2 gene mutant form promotes the reaction [[Ovalbumin co-treated with Dust] results in increased expression of IL4 protein] (PMID 26882889)
- TLR2 protein affects the reaction [[Ovalbumin co-treated with aluminum sulfate] results in increased secretion of IL4 protein] (PMID 38754639)
- TLR2 protein affects the reaction [U 0126 inhibits the reaction [[Ovalbumin co-treated with aluminum sulfate] results in increased secretion of IL4 protein]] (PMID 38754639)
- TLR4 gene mutant form promotes the reaction [[Ovalbumin co-treated with Dust] results in increased expression of IL4 protein] (PMID 26882889)
- trans-phytol promotes the reaction [Ovalbumin results in increased expression of IL4 protein] (PMID 28344896)
- U 0126 inhibits the reaction [[Ovalbumin co-treated with aluminum sulfate] results in increased secretion of IL4 protein] (PMID 38754639)
- verlukast inhibits the reaction [Ovalbumin results in increased expression of IL4 mRNA] (PMID 12794006)
- zileuton inhibits the reaction [Ovalbumin results in increased expression of IL4 mRNA] (PMID 12794006)
- [Antigens, Bacterial co-treated with Ovalbumin] results in increased expression of IL4RA mRNA (PMID 29067999)
- MYD88 gene mutant form inhibits the reaction [[Antigens, Bacterial co-treated with Ovalbumin] results in increased expression of IL4RA mRNA] (PMID 29067999)
- 1-(4-(6-bromobenzo(1,3)dioxol-5-yl)-3a,4,5,9b-tetrahydro-3H-cyclopenta(c)quinolin-8-yl)ethanone inhibits the reaction [Ovalbumin results in increased expression of IL5 protein] (PMID 35533451)
- Adenosine Triphosphate promotes the reaction [Ovalbumin results in increased expression of IL5 protein] (PMID 29545090)
- [Air Pollutants results in increased abundance of Ozone] promotes the reaction [Ovalbumin results in increased expression of IL5 protein] (PMID 23747851)
- alpha-Tocopherol inhibits the reaction [Ozone promotes the reaction [Ovalbumin results in increased expression of IL5 mRNA]] (PMID 29284473)
- [Aluminum Hydroxide co-treated with Ovalbumin] affects the expression of IL5 protein (PMID 36855022)
- Apigenin inhibits the reaction [Ovalbumin results in increased secretion of IL5 protein] (PMID 36350155)
- Azacitidine inhibits the reaction [[Ovalbumin co-treated with butylbenzyl phthalate] results in increased expression of IL5 protein] (PMID 28392331)
- Benzofurans analog inhibits the reaction [Ovalbumin results in increased secretion of IL5 protein] (PMID 30696844)
- benzyloxycarbonyltyrosyl-valyl-alanyl-aspartic acid fluoromethyl ketone inhibits the reaction [Ovalbumin results in increased expression of IL5 protein] (PMID 29545090)
- [bisphenol A affects the susceptibility to Ovalbumin] which results in increased expression of IL5 protein (PMID 29737898)
- bisphenol A inhibits the reaction [1-(4-(6-bromobenzo(1,3)dioxol-5-yl)-3a,4,5,9b-tetrahydro-3H-cyclopenta(c)quinolin-8-yl)ethanone inhibits the reaction [Ovalbumin results in increased expression of IL5 protein]] (PMID 35533451)
- bisphenol A promotes the reaction [Ovalbumin results in increased expression of IL5 mRNA] (PMID 31788436)
- bisphenol A promotes the reaction [Ovalbumin results in increased expression of IL5 protein] (PMID 35533451)
- [bisphenol A results in increased susceptibility to Ovalbumin] which results in increased expression of IL5 mRNA (PMID 32012983)
- cang er zi wan affects the reaction [[Aluminum Hydroxide co-treated with Ovalbumin] affects the expression of IL5 protein] (PMID 36855022)
- Curcumin inhibits the reaction [[Ovalbumin co-treated with lipopolysaccharide, Escherichia coli O111 B4] results in increased expression of IL5 protein] (PMID 34998855)
